Cross talk between ROS and PI3K-Akt signaling pathway
ROS and ROS-Mediated Cellular Signaling. Jixiang Zhang, et al. Oxid Med Cell Longev. 2016;2016:4350965. PMC4779832, F5

Cross talk between ROS and PI3K-Akt signaling pathway. PI3K, phosphoinositide-3-kinase; Akt, protein kinase B; PTEN, phosphatase and tensin homolog; FOXO, forkhead box protein O; mTOR1, mechanistic target of rapamycin 1.

Candidate Homo sapiens genes, from OCR of the figure and alias matching: GSK3B, GSK3A, FOXO1, FOXO3, FOXO4, FOXO6, PTEN, BAD
